Signaling pathway of apoptosis stimulated by PAF in corneal epithelial cells
Role of Platelet-Activating Factor in Cell Death Signaling in the Cornea: A Review. Salomon Esquenazi, et al. Mol Neurobiol. ;42(1):32-38. PMC2929926, F4

Signaling pathway of apoptosis stimulated by PAF in corneal epithelial cells. Apoptosis can be induced by UV irradiation. PAF accelerates the process of releasing cytochrome c and activating the caspase cascade that results in early DNA fragmentation and apoptosis. cPLA2 activation is involved in the process. Although the mechanism is not known, one possibility is that AA can regulate mitochondrial permeability and stimulate the release of cytochrome c. The cPLA2 inhibitor MAFP blocks the effect of PAF on the release of cytochrome c and, as a consequence, increases the time of DNA fragmentation after UV exposure []. Apaf-1 apoptotic protease-activating factor-1
